Pls1 (MGI:MGI:104809)
GO-CAM causal activity model. Organism: Mus musculus.

Annotated activities:
- Pls1 acts causally upstream of or within terminal web assembly (occurs in enterocyte) [PMID 19321664]
- Pls1 has protein binding; input Krt19; occurs in enterocyte [PMID 19321664]
Other statements:
- Pls1 (located in cytoplasm) [PMID 7655078]
- Pls1 (located in terminal web (part of enterocyte)) [PMID 19321664]